Equation: erythromycin D + S-adenosyl-L-methionine = erythromycin B + S-adenosyl-L-homocysteine + H(+)
Left side:
- erythromycin D [erythromycin D(1+)]: CHEBI:63677; formula C36H66NO12, charge 1; SMILES CC[C@H]1OC(=O)[C@H](C)[C@@H](O[C@H]2C[C@@](C)(O)[C@@H](O)[C@H](C)O2)[C@H](C)[C@@H](O[C@@H]2O[C@H](C)C[C@H]([NH+](C)C)[C@H]2O)[C@](C)(O)C[C@@H](C)C(=O)[C@H](C)[C@@H](O)[C@H]1C
- S-adenosyl-L-methionine [S-adenosyl-L-methionine zwitterion]: CHEBI:59789; formula C15H23N6O5S, charge 1; SMILES C[S+](CC[C@H]([NH3+])C(=O)[O-])C[C@H]1O[C@@H](n2cnc3c(N)ncnc32)[C@H](O)[C@@H]1O
Right side:
- erythromycin B [erythromycin B(1+)]: CHEBI:64279; formula C37H68NO12, charge 1; SMILES CC[C@H]1OC(=O)[C@H](C)[C@@H](O[C@H]2C[C@@](C)(OC)[C@@H](O)[C@H](C)O2)[C@H](C)[C@@H](O[C@@H]2O[C@H](C)C[C@H]([NH+](C)C)[C@H]2O)[C@](C)(O)C[C@@H](C)C(=O)[C@H](C)[C@@H](O)[C@H]1C
- S-adenosyl-L-homocysteine [S-adenosyl-L-homocysteine zwitterion]: CHEBI:57856; formula C14H20N6O5S, charge 0; SMILES Nc1ncnc2c1ncn2[C@@H]1O[C@H](CSCC[C@H]([NH3+])C(=O)[O-])[C@@H](O)[C@H]1O
- H(+) [hydron]: CHEBI:15378; formula H, charge 1; SMILES [H+]
Reaction SMILES (left to right): CC[C@H]1OC(=O)[C@H](C)[C@@H](O[C@H]2C[C@@](C)(O)[C@@H](O)[C@H](C)O2)[C@H](C)[C@@H](O[C@@H]2O[C@H](C)C[C@H]([NH+](C)C)[C@H]2O)[C@](C)(O)C[C@@H](C)C(=O)[C@H](C)[C@@H](O)[C@H]1C.C[S+](CC[C@H]([NH3+])C(=O)[O-])C[C@H]1O[C@@H](N2C=NC3=C2N=CN=C3N)[C@H](O)[C@@H]1O>>CC[C@H]1OC(=O)[C@H](C)[C@@H](O[C@H]2C[C@@](C)(OC)[C@@H](O)[C@H](C)O2)[C@H](C)[C@@H](O[C@@H]2O[C@H](C)C[C@H]([NH+](C)C)[C@H]2O)[C@](C)(O)C[C@@H](C)C(=O)[C@H](C)[C@@H](O)[C@H]1C.NC1=NC=NC2=C1N=CN2[C@@H]1O[C@H](CSCC[C@H]([NH3+])C(=O)[O-])[C@@H](O)[C@H]1O.[H+]
Status: approved, chemically balanced.

Enzymes curated in Swiss-Prot (1 proteins, 1 organisms):
- Saccharopolyspora erythraea (strain ATCC 11635 / DSM 40517 / JCM 4748 / NBRC 13426 / NCIMB 8594 / NRRL 2338): eryG (A4F7P5; experimental; PMID:2185226)

Literature: PMID:9353926, PMID:2185226

Enzyme classification: EC 2.1.1.254, erythromycin 3''-O-methyltransferase
Gene Ontology function: GO:0102307 erythromycin 3''-o-methyltransferase activity
Cross-references: MetaCyc RXN-12924; KEGG R05532
Rhea entry RHEA:32651.
